# DLBCL
Organism: Homo sapiens
Source: CancerGeneCensus, tumour types somatic

Members (7):
1. BTG2, CARD11, EZH2, FBXO11, PRDM1, PTPN6, TMSB4X